A drug group

Name of this drug group: Propylparaben
KEGG drug group DG02873

## Members
D01422  Propyl parahydroxybenzoate (JP18); Propylparaben (NF)
D02459  Propylparaben sodium (NF)
